Relations of Homo sapiens MIR4786 in Comparative Toxicogenomics Database, through Pathway Commons

MIR4786 is affected by sodium arsenite [PMID 34032870].